Cytochrome c oxidase subunit 1 (gene COXI, UniProt A5YMV6, BMDBP00027)

Organism: Bos taurus
Type: enzyme
General function: Energy production and conversion
Specific function: Cytochrome c oxidase is the component of the respiratory chain that catalyzes the reduction of oxygen to water. Subunits 1-3 form the functional core of the enzyme complex. CO I is the catalytic subunit of the enzyme. Electrons originating in cytochrome c are transferred via the copper A center of subunit 2 and heme A of subunit 1 to the bimetallic center formed by heme A3 and copper B.

Pathways:
Energy metabolism; Oxidative phosphorylation

Associated metabolites:
Copper; Iron; Heme